homoeriodictyol
Homo sapiens, Comparative Toxicogenomics Database, MeSH C503231

Homoeriodictyol results in decreased activity of protein:
- CYP1A1, CYP1B1 (PMID 10781868)

Homoeriodictyol results in increased expression of mRNA:
- GCLM, NQO1 (PMID 29902531)

Interactions in context:
- homoeriodictyol inhibits the reaction [Hydrogen Peroxide affects the localization of AIFM1 protein] (PMID 29902531)
- homoeriodictyol inhibits the reaction [Hydrogen Peroxide affects the expression of BCL2 protein] (PMID 29902531)
- homoeriodictyol inhibits the reaction [Hydrogen Peroxide affects the expression of BCL2L1 protein] (PMID 29902531)
- homoeriodictyol inhibits the reaction [Hydrogen Peroxide results in increased cleavage of CASP3 protein] (PMID 29902531)
- homoeriodictyol inhibits the reaction [Hydrogen Peroxide results in increased cleavage of CASP9 protein] (PMID 29902531)
- [homoeriodictyol co-treated with Glucose] results in increased secretion of GHRL protein (PMID 28834253)
- homoeriodictyol results in increased expression of and results in increased localization of NFE2L2 protein (PMID 29902531)
- homoeriodictyol results in increased stability of and results in increased expression of and results in increased activity of NFE2L2 protein (PMID 29902531)
- NFE2L2 protein affects the reaction [homoeriodictyol results in increased expression of NQO1 protein] (PMID 29902531)
- homoeriodictyol inhibits the reaction [Hydrogen Peroxide results in increased cleavage of PARP1 protein] (PMID 29902531)

Effects on cell and tissue processes:
- [homoeriodictyol co-treated with Glucose] affects ghrelin secretion, in Plasma (PMID 28834253)
- [homoeriodictyol co-treated with Glucose] affects negative regulation of serotonin secretion, in Plasma (PMID 28834253)
- [homoeriodictyol co-treated with Glucose] results in increased positive regulation of appetite (PMID 28834253)
- [homoeriodictyol co-treated with Glucose] results in increased positive regulation of eating behavior (PMID 28834253)
- [homoeriodictyol results in increased positive regulation of glucose import] which results in increased uptake of Glucose, in Colon, Caco-2 Cells (PMID 28192456)
- Phlorhizin inhibits the reaction [[homoeriodictyol results in increased positive regulation of glucose import] which results in increased uptake of Glucose], in Colon, Caco-2 Cells (PMID 28192456)
- homoeriodictyol inhibits the reaction [Hydrogen Peroxide results in increased positive regulation of intrinsic apoptotic signaling pathway in response to hydrogen peroxide], in Umbilical Veins, Endothelial Cells, Cell Line, Mitochondria (PMID 29902531)
- homoeriodictyol inhibits the reaction [[Glucose results in increased positive regulation of serotonin secretion] which results in increased export of Serotonin], in Colon, Caco-2 Cells (PMID 28192456)
- homoeriodictyol inhibits the reaction [Caffeine results in increased proton export across plasma membrane], in Stomach, Cell Line (PMID 28696284)
- homoeriodictyol inhibits the reaction [Caffeine results in increased proton export across plasma membrane], in Stomach, Cell Line, Tumor (PMID 28525714)
- homoeriodictyol inhibits the reaction [Caffeine affects regulation of gastric acid secretion], in Mouth (PMID 28696284)
- homoeriodictyol inhibits the reaction [Hydrogen Peroxide affects regulation of mitochondrial membrane potential], in Umbilical Veins, Endothelial Cells, Cell Line, Mitochondria (PMID 29902531)
- homoeriodictyol inhibits the reaction [Hydrogen Peroxide results in increased release of cytochrome c from mitochondria], in Umbilical Veins, Endothelial Cells, Cell Line, Mitochondria (PMID 29902531)
